Tetanus Toxin
Drosophila melanogaster, Comparative Toxicogenomics Database, MeSH D013744

Effects on cell and tissue processes:
- Tetanus Toxin results in decreased chemical synaptic transmission, in Olfactory Receptor Neurons (PMID 20797863)
- Tetanus Toxin inhibits the reaction [citronellal results in increased olfactory behavior] (PMID 20797863)
- Tetanus Toxin inhibits the reaction [citronellal results in increased positive regulation of negative chemotaxis] (PMID 20797863)
